Siroheme biosynthesis in Yersinia enterocolitica serotype O:8 / biotype 1B (strain NCTC 13174 / 8081)

Class: Porphyrin-containing compound metabolism

Sub-pathway: precorrin-2 from uroporphyrinogen III
Step 1 of 1: Siroheme synthase 1, gene cysG1 (YE0761), UniProt A1JJS8, EC 2.1.1.107, 1.3.1.76, 4.99.1.4
  uroporphyrinogen III + 2 S-adenosyl-L-methionine = precorrin-2 + 2 S-adenosyl-L-homocysteine + H(+) [RHEA:32459]
  precorrin-2 + NAD(+) = sirohydrochlorin + NADH + 2 H(+) [RHEA:15613]
  siroheme + 2 H(+) = sirohydrochlorin + Fe(2+) [RHEA:24360]
  Function: Multifunctional enzyme that catalyzes the SAM-dependent methylations of uroporphyrinogen III at position C-2 and C-7 to form precorrin-2 via precorrin-1. Then it catalyzes the NAD-dependent ring dehydrogenation of precorrin-2 to yield sirohydrochlorin. Finally, it catalyzes the ferrochelation of sirohydrochlorin to yield siroheme.
  Evidence for the pathway: by sequence model
Step 1 of 1: Siroheme synthase 2, gene cysG2 (YE3968), UniProt A1JSB7, EC 2.1.1.107, 1.3.1.76, 4.99.1.4
  uroporphyrinogen III + 2 S-adenosyl-L-methionine = precorrin-2 + 2 S-adenosyl-L-homocysteine + H(+) [RHEA:32459]
  precorrin-2 + NAD(+) = sirohydrochlorin + NADH + 2 H(+) [RHEA:15613]
  siroheme + 2 H(+) = sirohydrochlorin + Fe(2+) [RHEA:24360]
  Evidence for the pathway: by sequence model

Sub-pathway: sirohydrochlorin from precorrin-2
Step 1 of 1: Siroheme synthase 1, gene cysG1 (YE0761), UniProt A1JJS8, EC 2.1.1.107, 1.3.1.76, 4.99.1.4
  uroporphyrinogen III + 2 S-adenosyl-L-methionine = precorrin-2 + 2 S-adenosyl-L-homocysteine + H(+) [RHEA:32459]
  precorrin-2 + NAD(+) = sirohydrochlorin + NADH + 2 H(+) [RHEA:15613]
  siroheme + 2 H(+) = sirohydrochlorin + Fe(2+) [RHEA:24360]
  Evidence for the pathway: by sequence model
Step 1 of 1: Siroheme synthase 2, gene cysG2 (YE3968), UniProt A1JSB7, EC 2.1.1.107, 1.3.1.76, 4.99.1.4
  uroporphyrinogen III + 2 S-adenosyl-L-methionine = precorrin-2 + 2 S-adenosyl-L-homocysteine + H(+) [RHEA:32459]
  precorrin-2 + NAD(+) = sirohydrochlorin + NADH + 2 H(+) [RHEA:15613]
  siroheme + 2 H(+) = sirohydrochlorin + Fe(2+) [RHEA:24360]
  Function: Multifunctional enzyme that catalyzes the SAM-dependent methylations of uroporphyrinogen III at position C-2 and C-7 to form precorrin-2 via precorrin-1. Then it catalyzes the NAD-dependent ring dehydrogenation of precorrin-2 to yield sirohydrochlorin. Finally, it catalyzes the ferrochelation of sirohydrochlorin to yield siroheme.
  Evidence for the pathway: by sequence model

Sub-pathway: siroheme from sirohydrochlorin
Step 1 of 1: Siroheme synthase 1, gene cysG1 (YE0761), UniProt A1JJS8, EC 2.1.1.107, 1.3.1.76, 4.99.1.4
  uroporphyrinogen III + 2 S-adenosyl-L-methionine = precorrin-2 + 2 S-adenosyl-L-homocysteine + H(+) [RHEA:32459]
  precorrin-2 + NAD(+) = sirohydrochlorin + NADH + 2 H(+) [RHEA:15613]
  siroheme + 2 H(+) = sirohydrochlorin + Fe(2+) [RHEA:24360]
  Evidence for the pathway: by sequence model
Step 1 of 1: Siroheme synthase 2, gene cysG2 (YE3968), UniProt A1JSB7, EC 2.1.1.107, 1.3.1.76, 4.99.1.4
  uroporphyrinogen III + 2 S-adenosyl-L-methionine = precorrin-2 + 2 S-adenosyl-L-homocysteine + H(+) [RHEA:32459]
  precorrin-2 + NAD(+) = sirohydrochlorin + NADH + 2 H(+) [RHEA:15613]
  siroheme + 2 H(+) = sirohydrochlorin + Fe(2+) [RHEA:24360]
  Evidence for the pathway: by sequence model
